Candidate Homo sapiens genes, from OCR of the figure and alias matching: CELF3, MECR, EN2, CALCR, SLC31A1, CCDC174, ZNF346, MYC, MYB

Caption: A proposed model for regulation of floral organ abscission by JA and ethylene. JA and ethylene can regulate floral organ abscission in independent and inter-dependent manners. JA and ethylene act independently to control the timing of abscission (left). Inter-dependent regulation of JA and ethylene is mediated in the downstream signaling of the ethylene receptor, ETR1 (right). The model predicts that when JA levels are low and EIN2 activity is eliminated in Arabidopsis, there is an EIN2-independent component (Xs) or signaling pathway (dotted line) that is inhibited by JA or DAB4/COI1SCF.
Paper: Four shades of detachment: Regulation of floral organ abscission. Joonyup Kim. Plant Signal Behav. 2014;9(11):e976154. PMC4623469, F2
Pathway figure: A proposed model for regulation of floral organ abscission by JA and ethylene
